Ppip5k2 (MGI:MGI:2142810)
GO-CAM causal activity model. Organism: Mus musculus.

Annotated activities:
- Ppip5k2 has 5-diphosphoinositol pentakisphosphate 1-kinase activity [direct assay: PMID 17690096]
- Ppip5k2 has inositol hexakisphosphate kinase activity [direct assay: PMID 17690096]
Other statements:
- Ppip5k2 (located in cytosol) [sequence orthology: PMID 17690096]